Regulon: NrdR regulon
Species: Rhodococcus erythropolis PR4
Database: RegPrecise 3
Biological process: Deoxyribonucleotide biosynthesis
Effector: Deoxyribonucleotides
Regulator family: NrdR
Regulator locus tag: RER_27780
Regulog: NrdR - Nocardiaceae
Regulator type: Transcription factor
Regulation mode: repressor
Size: 4 genes in 1 operons
Method: comparative genomics reconstruction; positions are relative to the first gene's start codon

Regulated operons:
- nrdH-nrdI-nrdE-nrdF. Sites: TCACAACATCTCGCGT at -165 (score 3.7); CCACTAGGTGTAGTGT at -133 (score 4.9). Genes: nrdH (RER_23500): Glutaredoxin-like protein NrdH, required for reduction of Ribonucleotide reductase class Ib; nrdI (RER_23510): Ribonucleotide reduction protein NrdI; nrdE (RER_23520): Ribonucleotide reductase of class Ib (aerobic), alpha subunit (EC 1.17.4.1) @ intein-containing; nrdF (RER_23530): Ribonucleotide reductase of class Ib (aerobic), beta subunit (EC 1.17.4.1).
